Regulatory switches, reinforcement, and redundancy in DSB repair pathway choice
When the RAP (80) fades out, you can hear BRCA1 RING. Andreas Panagopoulos, et al. EMBO Rep. 2021 Dec 6;22(12):e54116. PMC8647006, F1

(A) Protein domain overview for the antagonistic players in DSB repair, 53BP1 and BARD1‐BRCA1. ARD, ankyrin repeat domain; BRCT, BRCA1 C‐terminal domain; BUDR, BRCT domain‐associated ubiquitin‐dependent recruitment motif; CC, coiled‐coil domain; Oligo, oligomerization domain; RING, really interesting new gene (RING) ubiquitin E3 ligase domain; Tudor, tandem Tudor domain; UDR, ubiquitination‐dependent recruitment motif. (B) 53BP1 and BARD1‐BRCA1 are both multivalent chromatin readers, whose reader domains decode information about the occurrence of DNA damage (H2AK15ub) and replication status of damaged chromatin (H4K20me0 versus H4K20me2). Once recruited to damaged replicated chromatin through the BARD1 ARD and BUDR motif, BARD1‐BRCA1 reinforces a switch to HR repair through direct competition for 53BP1’s binding mark H2AK15ub, and through ubiquitylation of the C‐terminal tail of H2A at K125/127/129, which attracts the chromatin remodeler SMARCAD1 to relocate 53BP1 away from the break site. In a parallel pathway downstream of RNF8, the polyubiquitin sensor RAP80 promotes BRCA1 recruitment as part of the BRCA1‐A complex. (C) Whereas the RAP80‐mediated BRCA1 recruitment depends on the BRCA1 BRCT domain, in the absence of RAP80, the accumulation of BRCA1 around DSBs becomes critically dependent on its RING domain‐associated ubiquitin ligase activity. Combined deficiency in BRCT and RING domain abolishes BRCA1 recruitment as well as RAD51 loading and sensitizes cells to PARP inhibitors.

Possible Homo sapiens genes, matched automatically to the figure's text: BRCA1, BARD1, RNF8, RNF168, SMARCAD1
